Organism: Pseudomonas aeruginosa PAO1
Location: Outer Membrane
General function: transport
Specific function: transporter activity, lipid binding

Protein: probable outer membrane protein precursor (PA3894); also called opmI